LINC02765 (Homo sapiens): relations recorded in Comparative Toxicogenomics Database

LINC02765 is affected by S-(1,2-dichlorovinyl)-L-cysteine [PMID 35811015].